Regulon: AAur_0050 regulon
Species: Arthrobacter sp. FB24
Database: RegPrecise 3
Regulator family: GntR/Others
Regulator locus tag: Arth_0092
Regulog: AAur_0050 - Micrococcineae
Regulator type: Transcription factor
Size: 7 genes in 3 operons
Method: comparative genomics reconstruction; positions are relative to the first gene's start codon

Regulated operons:
- COG2814-COG4336. Sites: GATTGTTCAACAGTT at -186 (score 4.9); GATTGTTCAACGATC at -169 (score 5.8). Genes: COG2814 (Arth_3577): Major facilitator superfamily transporter; COG4336 (Arth_3576): hypothetical protein possibly connected to lactam utilization and allophanate hydrolase.
- AAur_0050. Site: GATTGTTCAACAATC at -55 (score 5.8). Genes: AAur_0050 (Arth_0092): Transcriptional regulator, GntR family.
- COG1540-COG2814-alhB-alhC. Site: GATTGTTGAACAATC at -66 (score 5.8). Genes: COG1540 (Arth_0093): Uncharacterized proteins, homologs of lactam utilization protein B; COG2814 (Arth_0094): Major facilitator superfamily transporter; alhB (Arth_0095): Putative allophanate hydrolase 2, subunit 1 (EC 3.5.1.54); alhC (Arth_0096): Urea carboxylase (EC 6.3.4.6).
